Protein ARV1 (gene ARV1, UniProt Q9H2C2, HMDBP12664); also called hARV1

Organism: Homo sapiens
Specific function: Plays a role as a mediator in the endoplasmic reticulum (ER) cholesterol and bile acid homeostasis (PubMed:11063737, PubMed:12145310, PubMed:20663892). Participates in sterol transport out of the ER and distribution into plasma membranes (PubMed:20663892).
Domains: Arv1 (PF04161)

Associated metabolites
Bile acid

Gene Ontology
Biological process: sphingolipid metabolic process; intracellular sterol transport; sterol metabolic process; regulation of intracellular cholesterol transport; regulation of plasma membrane sterol distribution; cholesterol biosynthetic process; regulation of cholesterol metabolic process
Cellular component: endoplasmic reticulum membrane; integral to membrane; Golgi apparatus; cortical endoplasmic reticulum

References
PMID 14702039, PMID 15489334, PMID 16710414, PMID 17974005, PMID 11063737, PMID 12145310, PMID 20663892, PMID 25558065, PMID 27270415